Organism: Homo sapiens
Source: TCDB, family

Members (6):
CLIC1, CLIC2, CLIC3, CLIC4, CLIC6, Q53G01

Category: Intracellular Chloride Channel (CLIC)